Fkbp8: innate immunity interactions
Curated in InnateDB. Organism: Mus musculus.

- BCL2 interacts with Fkbp8 (physical association). two hybrid, PMID 12510191